Isobutylamine (cpd01799) in ModelSEED biochemistry

formula C4H12N, charge 1, mass 74.0; SMILES CC(C)C[NH3+]; InChIKey KDSNLYIMUZNERS-UHFFFAOYSA-O

Synonyms: 2-Methyl-1-propanamine; 2-Methylpropanamine; 2-methylpropan-1-amine; 2-methylpropan-1-aminium; 2-methylpropanamine; 2-methylpropanaminium cation

KEGG C02787; MetaCyc CPD-630; ChEBI 57601

Formed in:
- H+ + L-Valine => CO2 + Isobutylamine (rxn01046, EC 4.1.1.14)
- H+ [inside] + Isobutylamine [outside] <=> H+ [outside] + Isobutylamine [inside] (rxn12607)
- L-Alanine + isobutanal <=> Pyruvate + Isobutylamine (rxn44533)
Consumed in:
- O2 + FADH2 + Isobutylamine => H2O + FAD + H+ + N-(2-methylpropyl)hydroxylamine (rxn41338, EC 1.14.14.30)
- O2 + FMNH2 + Isobutylamine => H2O + FMN + H+ + N-(2-methylpropyl)hydroxylamine (rxn42537)